Reaction: H2O + Cholesterol-5alpha,6alpha-epoxide <-> 5alpha-Cholestane-3beta,5,6alpha-triol (SABIO-RK)

Mycobacterium tuberculosis: cholesterol-5,6-oxide hydrolase (EC 3.3.2.11), ephG (O33283). Source: Structure of an atypical epoxide hydrolase from Mycobacterium tuberculosis gives insights into its function (PMID 16051262).
  - Cholesterol-5alpha,6alpha-epoxide + H2O => 5alpha-Cholestane-3beta,5,6alpha-triol; recombinant; pH 7.4, 37 °C; Km(Cholesterol-5alpha,6alpha-epoxide) 6e-05 ± 3e-05 M, kcat/Km(Cholesterol-5alpha,6alpha-epoxide) 5.5 ± 0.5 M^-1 s^-1, concentration(unknown compound) 0.2 to 0.3 mg/ml, Vmax 1.833e-08 ± 6.667e-09 mol s^-1 g^-1